Functional roles, each with the reactions it catalyses.

4-hydroxyphenylpyruvate dioxygenase (EC 1.13.11.27)
  O2 + Phenylpyruvate => CO2 + 2-Hydroxyphenylacetate (rxn00999)
  O2 + p-hydroxyphenylpyruvate => CO2 + Homogentisate (rxn01827)

Name of this SEED subsystem: Plastoquinone Biosynthesis
Class: Cofactors, Vitamins, Prosthetic Groups, Pigments > Quinone cofactors